Organism: Homo sapiens

Steps in order:

1. Phosphorylation reaction
Smo => Smo_p {phosphorylated}
Compartment: plasma membrane (integral to plasma membrane)
Catalysed by: GRK2 [cytosol]
Where:
  Smo: any of SMO
  Smo_p: any of SMO
  GRK2: any of GRK2
PMID: 19211052, 16516476, 19081070, 19147008, 19853559
Next: step 2

2. Binding
beta-arrestin 2 [plasma membrane (extrinsic to internal side of plasma membrane)] + Smo_p {phosphorylated} [plasma membrane (integral to plasma membrane)] => Smo:beta-arrestin 2 [plasma membrane]
Where:
  beta-arrestin 2: any of ARRB2
  Smo:beta-arrestin 2 = complex of Smo_p {phosphorylated}, beta-arrestin 2
PMID: 18583599, 19211052, 16516476, 19081070, 19853559, 19147008
Next: step 3

3. Binding
Kif3A [cytoskeleton] + Smo:beta-arrestin 2 [plasma membrane] => Smo:beta-arrestin 2:Kif3A [plasma membrane]
Where:
  Kif3A: any of KIF3A
  Smo:beta-arrestin 2:Kif3A = complex of Smo:beta-arrestin 2, Kif3A
PMID: 19147008, 19853559, 18583599, 19211052, 18497258
Next: step 4

4. Translocation
Moves between compartments (not named in the source): Smo:beta-arrestin 2:Kif3A
Compartment: plasma membrane
PMID: 19211052, 19853559, 19081070, 19147008

Participating genes (4): ARRB2, GRK2, KIF3A, SMO

Name of the pathway: Activation of Smo ( Hedgehog signaling pathway )
INOH (Pathway Commons 12) MI0026279

PMID: 19211052, 18583599, 19853559, 19081070, 19147008